Automatic matches of the figure's words to Homo sapiens gene names (unchecked): CPT1B, RBM14, KANK2, CACYBP, TP53INP1, TSACC, RBM14-RBM4, C5, ATP8A2, RASA1, RGS6, GAMT, GATM, GNAO1, GNAI1, GNAI2, GNAI3, GNAT1, GNAT2, GNAT3, GNAZ, GNAS, GNAL, GNAQ, GNA11, GNA14, GNA15, GNA12, GNA13, FZD4, NMUR1, LPAR3, LGR6, MRGPRX3, MRGPRX4, GPR151, OXER1, GPRC6A, MRGPRX1, VN1R17P, GPR166P, GRM1, GRM2, GRM3, GRM4, GRM5, GRM6, GRM7, GRM8, CASR, GABBR1, GABBR2, GPR156, GPR158, GPR179, GPRC5A, GPRC5B, GPRC5C, GPRC5D

Caption: We identified in our study the primary metabolic pathways exhibiting alterations in autism, specifically noting changes in mitochondrial function, fatty acid metabolism, amino acid metabolism, creatine metabolism, and sphingolipid metabolism. Carnitine plays a pivotal role in facilitating the translocation of fatty acids into the mitochondrial matrix via the CPT1 system, where these substrates undergo β-oxidation for energy production. Perturbations in this process can lead to impaired mitochondrial function and compromised energy homeostasis. Creatine synthesis is catalyzed by the sequential actions of AGAT and GAMT. Disturbance of amino acid metabolism and related physiological processes in ASD patients may lead to deviations in creatine levels in the body. SM is an integral component of the S1P signaling pathway, which plays a pivotal role in regulating inflammation, GPCR signaling, and endothelial barrier integrity. Dysregulated SM levels can lead to inflammatory diseases, abnormal GPCR signaling cascades, and neuroinflammation. Abbreviations: SM: Sphingomyelin; CPT1: carnitine palmitoyltransferase; GAMT: guanidinoacetate N-methyltransferase; AGAT: arginine:glycine amidinotransferase; S1P: sphingosine-1-phosphate; GPCR: G protein-coupled receptor; CNS: central nervous system
Paper: Causal Metabolomic and Lipidomic Analysis of Circulating Plasma Metabolites in Autism: A Comprehensive Mendelian Randomization Study with Independent Cohort Validation. Zhifan Li, et al. Metabolites. 2024 Oct;14(10). PMC11509474, F8
Pathway figure: We identified in our study the primary metabolic pathways exhibiting alterations in autism, specifically noting changes in mitochondrial function, fatty acid metabolism, amino acid metabolism, creatine metabolism, and sphingolipid metabolism
